Left side:
- N-butanoyl-1-hexadecanoyl-2-(9Z,12Z-octadecadienoyl)-sn-glycero-3-phosphoethanolamine [N-butyryl-1-palmitoyl-2-linoleoyl-sn-glycero-3-phosphoethanolamine(1−)]: CHEBI:85298; formula C43H79NO9P, charge -1; SMILES CCCCC/C=C\C/C=C\CCCCCCCC(=O)O[C@H](COC(=O)CCCCCCCCCCCCCCC)COP(=O)([O-])OCCNC(=O)CCC
- H2O [water]: CHEBI:15377; formula H2O, charge 0; SMILES O
Right side:
- N-butanoyl ethanolamine [N-(butanoyl)ethanolamine]: CHEBI:85304; formula C6H13NO2, charge 0; SMILES CCCC(=O)NCCO
- 1-hexadecanoyl-2-(9Z,12Z-octadecadienoyl)-sn-glycero-3-phosphate [1-hexadecanoyl-2-(9Z,12Z-octadecadienoyl)-sn-glycero-3-phosphate(2−)]: CHEBI:72860; formula C37H67O8P, charge -2; SMILES CCCCC/C=C\C/C=C\CCCCCCCC(=O)O[C@H](COC(=O)CCCCCCCCCCCCCCC)COP(=O)([O-])[O-]
- H(+) [hydron]: CHEBI:15378; formula H, charge 1; SMILES [H+]
Reaction SMILES (left to right): CCCCC/C=C\C/C=C\CCCCCCCC(=O)O[C@H](COC(=O)CCCCCCCCCCCCCCC)COP(=O)([O-])OCCNC(=O)CCC.[H]O[H]>>CCCC(=O)NCCO.CCCCC/C=C\C/C=C\CCCCCCCC(=O)O[C@H](COC(=O)CCCCCCCCCCCCCCC)COP(=O)([O-])[O-].[H+]
Status: approved, chemically balanced.

Enzymes curated in Swiss-Prot (5 proteins, 5 organisms):
- Rattus norvegicus (Rat): Napepld, N-acyl-phosphatidylethanolamine-hydrolyzing phospholipase D (Q769K2; physiological direction left-to-right; experimental; PMID:16527816)
- Bos taurus (Bovine): NAPEPLD, N-acyl-phosphatidylethanolamine-hydrolyzing phospholipase D (Q58CN9; physiological direction left-to-right; by similarity)
- Homo sapiens (Human): NAPEPLD, N-acyl-phosphatidylethanolamine-hydrolyzing phospholipase D (Q6IQ20; physiological direction left-to-right; by similarity)
- Mus musculus (Mouse): Napepld, N-acyl-phosphatidylethanolamine-hydrolyzing phospholipase D (Q8BH82; physiological direction left-to-right; by similarity)
- Pongo abelii (Sumatran orangutan) (Pongo pygmaeus abelii): NAPEPLD, N-acyl-phosphatidylethanolamine-hydrolyzing phospholipase D (Q5RCU3; physiological direction left-to-right; by similarity)

Literature: PMID:16527816

These participants make up RHEA:45620: N-butanoyl-1-hexadecanoyl-2-(9Z,12Z-octadecadienoyl)-sn-glycero-3-phosphoethanolamine + H2O = N-butanoyl ethanolamine + 1-hexadecanoyl-2-(9Z,12Z-octadecadienoyl)-sn-glycero-3-phosphate + H(+)
Gene Ontology function: GO:0070290 N-acylphosphatidylethanolamine-specific phospholipase D activity
Specific form of: an N-acyl-1,2-diacyl-sn-glycero-3-phosphoethanolamine + H2O = an N-acylethanolamine + a 1,2-diacyl-sn-glycero-3-phosphate + H(+) (RHEA:33159)
